TRMT61A (tRNA methyltransferase 61 homolog A (S. cerevisiae))
Signalling relations curated in SPIKE. Organism: Homo sapiens.

- Interacts with: TRMT6 (IP) [PMID 16043508]